CARS1 (cysteinyl-tRNA synthetase)
Signalling relations curated in SPIKE. Organism: Homo sapiens.

- Interacts with: EEF1G (IP) [PMID 16189514]